Organism: Arabidopsis thaliana
Source: AraCyc PMN 17

Reactions in order:
1. (S)-(+)-allantoin [out] + H+ [out] => (S)-(+)-allantoin [in] + H+ [in]
   no enzyme is linked to this step in the database
2. (S)-(+)-allantoin + H2O => H+ + allantoate (EC 3.5.2.5)
   enzyme: allantoinase, encoded by AT4G04955
3. 2 H+ + allantoate + H2O => (S)-ureidoglycine + ammonium + CO2 (EC 3.5.3.9)
   no enzyme is linked to this step in the database
4. (S)-ureidoglycine + H2O => (S)-ureidoglycolate + ammonium (EC 3.5.3.26)
   enzyme: ureidoglycine aminohydrolase, encoded by UGlyAH (AT4G17050); located in endoplasmic reticulum; evidence: PMID 19935661. Note: The UGlyAH gene, encoding ureidoglycine aminohydrolase, has been discovered based on its functional association with the AtAAH gene and possession of a predicted ER targeting sequence [PMID 19935661]. The gene was cloned, expressed and purified. The purified protein showed no activity with allantoate as substrate, but when combined with allantoate amidohydrolase, the ammonium release was accelerated, and stoichiometric amounts of (S)-ureidoglycolate were generated. When ureidoglycolate amidohydrolase was also added to the mixture, allantoate was completely hydrolyzed to glyoxylate and ammonia without a urea intermediate, confirming that UGlyAH encodes an enzyme that converts a (-)-ureidoglycine to (S)-ureidoglycolate [PMID 19935661].
5. 2 H+ + H2O + (S)-ureidoglycolate => 2 ammonium + CO2 + glyoxylate (EC 3.5.1.116)
   enzyme: ureidoglycolate amidohydrolase, encoded by AT5G43600; located in endoplasmic reticulum; evidence: PMID 19935661. Note: A candidate gene encoding a ureidoglycolate amidohydrolase in the Arabidopsis thaliana genome was identified by its similarity to the AtAAH gene (encoding allantoate amidohydrolase) and its possession of an endoplasmic reticulum signal peptide [PMID 19935661]. The AT5G43600 gene was cloned, expressed and purified. The purified enzyme was active in in vitro assays, hydrolyzing (S)-ureidoglycolate but not allantoate, and releasing 2 mol ammonia and 1 mol glyoxylate per mol (S)-ureidoglycolate. R-ureidoglycolate is not a substrate [PMID 19935661].

Genes (3): ALN, UGLYAH, UAH

This is the pathway allantoin degradation to glyoxylate II

Identifier: PWY-5692
Pathway class: Allantoin Degradation
Sub-pathways: allantoin degradation to ureidoglycolate II (ammonia producing)
Linked pathways: (S)-(+)-allantoin -> urate conversion to allantoin I; glyoxylate -> glycolate and glyoxylate degradation II
